How combined cisplatin and aripiprazole treatment leads to potent antitumor activity via the STAT3 signaling pathway
Repositioning of aripiprazole, an anti-psychotic drug, to sensitize the chemotherapy of pancreatic cancer. Ye Jin Cho, et al. Int J Mol Med. 2025 Jan;55(1). PMC11573310, F7

Schematic representation of how combined cisplatin and aripiprazole treatment leads to potent antitumor activity via the STAT3 signaling pathway. MCL-1, myeloid cell leukemia-1; XIAP, X-linked inhibitor of apoptosis protein
